Glutamate metabolism in Saccharomyces cerevisiae
Subsystem of Herrgård2008_MetabolicNetwork_Yeast (BioModels MODEL0072364382), a genome-scale metabolic model of Saccharomyces cerevisiae. It holds 21 reactions.

1. 1-pyrroline-5-carboxylate dehydrogenase, mitochondrial (993)
   1-Pyrroline-5-carboxylate + 2 H2O + NAD+ <=> L-Glutamate + H+ + NADH  (mitochondrion)
   Evidence: PMID 387737

2. D1-pyrroline-5-carboxylate dehydrogenase, mitochondrial (1118), EC 1.5.1.12
   L-Glutamate 5-semialdehyde + H2O + NADP+ <=> L-Glutamate + 2 H+ + NADPH  (mitochondrion)
   Evidence: PMID 387737

3. phosphoglucosamine mutase (1020), EC 5.4.2.3
   D-Glucosamine 1-phosphate <=> D-Glucosamine 6-phosphate  (cytoplasm)
   Evidence: PMID 8174553

4. N-acetylglucosamine-6-phosphate synthase (88), EC 2.3.1.4
   Acetyl-CoA + D-Glucosamine 6-phosphate <=> N-Acetyl-D-glucosamine 6-phosphate + CoA + H+  (cytoplasm)
   Evidence: PMID 9867860

5. phosphoacetylglucosamine mutase (89), EC 5.4.2.3
   N-Acetyl-D-glucosamine 6-phosphate <=> N-Acetyl-D-glucosamine 1-phosphate  (cytoplasm)
   Evidence: PMID 8174553

6. UDP-N-acetylglucosamine diphosphorylase (1276), EC 2.7.7.23
   N-Acetyl-D-glucosamine 1-phosphate + H+ + UTP <=> Diphosphate + UDP-N-acetyl-D-galactosamine  (cytoplasm)
   Evidence: PMID 9603950

7. chitin synthase (322), EC 2.4.1.16
   UDP-N-acetyl-D-galactosamine <=> Chitin (monomer) + H+ + UDP  (cytoplasm)
   Evidence: PMID 9760183

8. chitin deacetylase (321), EC 3.5.1.41
   Chitin (monomer) + H2O <=> Acetate + Chitosan + H+  (cytoplasm)

9. chitin deacetylase (1411), EC 3.5.1.41
   Chitin (monomer) + H2O <=> Acetate + Chitosan + H+  (cytoplasm)

10. chitin synthase (1412), EC 2.4.1.16
   UDP-N-acetyl-D-galactosamine <=> Chitin (monomer) + H+ + UDP  (cytoplasm)
   Evidence: PMID 9760183

11. chitin synthase (1413), EC 2.4.1.16
   UDP-N-acetyl-D-galactosamine <=> Chitin (monomer) + H+ + UDP  (cytoplasm)
   Evidence: PMID 9760183

12. glucosamine-6-phosphate deaminase (604)
   D-Glucosamine 6-phosphate + H2O <=> D-Fructose 6-phosphate + Ammonium  (cytoplasm)
   Evidence: PMID 369615

13. 4-aminobutyrate transaminase (69), EC 2.6.1.19
   4-Aminobutanoate + 2-Oxoglutarate <=> L-Glutamate + Succinic semialdehyde  (cytoplasm)
   Evidence: PMID 10590462

14. Glutamate Decarboxylase (653), EC 4.1.1.15
   L-Glutamate + H+ <=> 4-Aminobutanoate + CO2  (cytoplasm)
   Evidence: PMID 11031268

15. glutamate dehydrogenase (NAD) (654), EC 1.4.1.2
   L-Glutamate + H2O + NAD+ <=> 2-Oxoglutarate + H+ + NADH + Ammonium  (cytoplasm)
   Evidence: PMID 14554197

16. glutamate dehydrogenase (NADP) (655), EC 1.4.1.4
   2-Oxoglutarate + H+ + NADPH + Ammonium <=> L-Glutamate + H2O + NADP+  (cytoplasm)

17. glutamate synthase (NADH2) (659), EC 1.4.1.14
   2-Oxoglutarate + L-Glutamine + H+ + NADH <=> 2 L-Glutamate + NAD+  (cytoplasm)
   Evidence: PMID 9657994

18. glutamate dehydrogenase (NADP) (1524), EC 1.4.1.4
   2-Oxoglutarate + H+ + NADPH + Ammonium <=> L-Glutamate + H2O + NADP+  (cytoplasm)

19. succinate-semialdehyde dehydrogenase (NADP) (1195), EC 1.2.1.16
   H2O + NADP+ + Succinic semialdehyde <=> 2 H+ + NADPH + Succinate  (cytoplasm)
   Evidence: PMID 11031268

20. glutathione oxidoreductase (692), EC 1.8.1.7
   Oxidized glutathione + H+ + NADPH <=> 2 Reduced glutathione + NADP+  (mitochondrion)
   Evidence: PMID 14672937

21. glutathione peroxidase, mitochondria (694)
   2 Reduced glutathione + Hydrogen peroxide <=> Oxidized glutathione + 2 H2O  (mitochondrion)
   Evidence: PMID 12138088